1,4-dihydro-N-methylnicotinamide
Homo sapiens, Comparative Toxicogenomics Database, MeSH C117455

Interactions in context:
- 1,4-dihydro-N-methylnicotinamide binds to and results in decreased activity of NQO2 protein (PMID 15078100)
